ursolate biosynthesis

Organisms with evidence: Vitis vinifera, Catharanthus roseus, Medicago truncatula
Source: MetaCyc

Reactions in order:
1. α-amyrin + a reduced [NADPH-hemoprotein reductase] + oxygen => uvaol + an oxidized [NADPH-hemoprotein reductase] + H2O (EC 1.14.13; RXN-13500)
   enzyme: beta-amyrin 28-monooxygenase [Vitis vinifera], encoded by CYP716A15 (VIT_11s0065g00130)
   enzyme: beta-amyrin 28-monooxygenase [Catharanthus roseus], encoded by CYP716AL1 (I1TEM3)
   enzyme: beta-amyrin 28-monooxygenase [Medicago truncatula], encoded by CYP716A12 (MTR_8g100135)
2. uvaol + a reduced [NADPH-hemoprotein reductase] + oxygen => ursolic aldehyde + an oxidized [NADPH-hemoprotein reductase] + 2 H2O (EC 1.14.19; RXN-13501)
   enzyme: beta-amyrin 28-monooxygenase [Vitis vinifera], encoded by CYP716A15 (VIT_11s0065g00130)
   enzyme: beta-amyrin 28-monooxygenase [Catharanthus roseus], encoded by CYP716AL1 (I1TEM3)
   enzyme: beta-amyrin 28-monooxygenase [Medicago truncatula], encoded by CYP716A12 (MTR_8g100135)
3. ursolic aldehyde + a reduced [NADPH-hemoprotein reductase] + oxygen => ursolate + an oxidized [NADPH-hemoprotein reductase] + H2O + H+ (EC 1.14.13; RXN-13502)
   enzyme: beta-amyrin 28-monooxygenase [Vitis vinifera], encoded by CYP716A15 (VIT_11s0065g00130)
   enzyme: beta-amyrin 28-monooxygenase [Catharanthus roseus], encoded by CYP716AL1 (I1TEM3)
   enzyme: beta-amyrin 28-monooxygenase [Medicago truncatula], encoded by CYP716A12 (MTR_8g100135)

Genes (3): CYP716A15, CYP716AL1, CYP716A12

Identifier: PWY-7068
Pathway class: Triterpenoid Biosynthesis
Linked pathways: α-amyrin -> alpha-amyrin biosynthesis
Expected taxonomic range: Spermatophyta
